Fatty Acid Metabolism and T Cells in Multiple Sclerosis
Fatty Acid Metabolism and T Cells in Multiple Sclerosis. Saige L. Pompura, et al. Front Immunol. 2022;13:869197. PMC9116144, F1

Regulation of T cell activation by metabolic pathways. T cell receptor (TCR) activation activates AMPK via 2 pathways (black arrows). Via an LKB1-dependent pathway and via and LKB1-independent pathway, through calcineurin and CAMKK. Both AMPK and uptake of free fatty acids (FFA) activate mitochondrial respiration, which has been shown to be necessary for T cell activation. Activation of glycolysis is also essential for T cell activation (blue arrows). TCR activation activates c-Myc which turns on the expression of glycolytic metabolic genes. CD28 activation also activates c-Myc via the PI3K-AKT-mTORC1 pathway. Image created with BioRender.com
